Organism: Homo sapiens

Regulation collected from pathway and interaction resources:
- SRC (Proto-oncogene tyrosine-protein kinase Src) activates [this gene product] [PhosphoSite, SIGNOR, iPTMnet; PMID 21642474]
- YES1 (Tyrosine-protein kinase Yes) activates [this gene product] [PhosphoSite, SIGNOR, iPTMnet; PMID 21642474]
- Phosphorylation at Tyr192 by SRC [PhosphoSite, SIGNOR; PMID 21642474]; YES1 [PhosphoSite, SIGNOR; PMID 21642474]
- Phosphorylation at Tyr231 by SRC [PhosphoSite, SIGNOR; PMID 21642474]; YES1 [PhosphoSite, SIGNOR; PMID 21642474]
- Binding partners, no direction known: BAG3 [HuRI, IntAct; PMID 32296183]; EPN2 [HINT, HuRI; PMID 27578003]; HOMER3 [HINT, HuRI; PMID 29497031]; NEDD4 [HINT, HPRD; PMID 16055720, 26371805, 28470758, 31578285, 33961781, 36446968, 11042109]; SEPTIN3 [HPRD, SPIKE; PMID 16169070]; WWOX [DOMINO, SPIKE; PMID 16055720]; WWTR1 [HINT, IntAct; PMID 20972459, 27578003]; YAP1 [HINT, HPRD, IntAct, Lit-BM-17; PMID 24255178, 24366813, 25283809, 27578003, 7644498]

Intercellular roles and location: intracellular
NetPath pathways: Epidermal growth factor receptor (EGFR)

Target: WBP2
Identifier: Q969T9
Protein name: WW domain-binding protein 2